An enzyme

Reaction
  acetyl-CoA + imidazole = CoA + N-acetylimidazole

Reactions in KEGG
  Acetyl-CoA + Imidazole <=> CoA + N-Acetylimidazole (R03621)

Substrates
  acetyl-CoA; imidazole

Products
  CoA; N-acetylimidazole

The enzyme described above: imidazole N-acetyltransferase
EC 2.3.1.2
Class: Transferases > Acyltransferases > Transferring groups other than aminoacyl groups
Systematic name: acetyl-CoA:imidazole N-acetyltransferase
Also called: imidazole acetylase; imidazole acetyltransferase

Comment
  Also acts with propanoyl-CoA.

History
  EC 2.3.1.2 created 1961

References
  KINSKY SC. Assay, purification, and properties of imidazole acetylase. J Biol Chem 235:94-8 (1960) PMID:14409246
